Organism: Pseudomonas aeruginosa PAO1
Location: Cytoplasmic Membrane
Specific function: endopeptidase inhibitor activity

Protein: MagD alpha-2-macroglobulin (magD, PA4489)